Troleandomycin
Sus scrofa, Comparative Toxicogenomics Database, MeSH D014217

Interactions in context:
- Troleandomycin inhibits the reaction [CYP3A29 protein results in increased chemical synthesis of 6 beta-hydroxytestosterone] (PMID 20863320)
- Troleandomycin inhibits the reaction [CYP3A29 protein results in increased hydroxylation of Testosterone] (PMID 20863320)
- Troleandomycin inhibits the reaction [CYP3A29 protein results in increased oxidation of Nifedipine] (PMID 20863320)
